58 reactions in ModelSEED biochemistry, ordered through shared intermediates.

1. 2 NADP + CoA + Mevalonic acid <=> 2 NADPH + 2 H+ + HMG-CoA
  (R)-Mevalonate:NADP+ oxidoreductase (CoA acylating), rxn01501; EC 1.1.1.34; dG'0 3.8 +/- 0.6 kcal/mol (eQuilibrator)
2. ATP + Mevalonic acid <=> ADP + H+ + 5-phosphomevalonate
  ATP:(R)-mevalonate 5-phosphotransferase, rxn01607; EC 2.7.1.36; dG'0 -2.5 +/- 0.5 kcal/mol (eQuilibrator)
3. ATP + H+ + 5-phosphomevalonate <=> ADP + 5-diphosphomevalonate
  ATP:(R)-5-phosphomevalonate phosphotransferase, rxn02322; EC 2.7.4.2; dG'0 -0.2 +/- 0.2 kcal/mol (openTECR)
4. ATP + 5-diphosphomevalonate => ADP + Phosphate + CO2 + H+ + Isopentenyldiphosphate
  ATP:(R)-5-diphosphomevalonate carboxy-lyase (adding ATP; isopentenyl-diphosphate-forming), rxn00829; EC 4.1.1.33
5. Isopentenyldiphosphate <=> DMAPP
  Isopentenyl-diphosphate delta3-delta2-isomerase, rxn00830; EC 5.3.3.2; dG'0 -1.2 +/- 0.0 kcal/mol (openTECR)
6. Isopentenyldiphosphate + DMAPP => PPi + Geranyldiphosphate
  GPPSYN-RXN, rxn01213; EC 2.5.1.1
7. Isopentenyldiphosphate + Geranyldiphosphate => PPi + Farnesyldiphosphate
  Geranyl-diphosphate:isopentenyl-diphosphate geranyltrans-transferase, rxn01466; EC 2.5.1.10
8. NADPH + H+ + 2 Farnesyldiphosphate => NADP + 2 PPi + Supraene
  squalene synthase, rxn04147; EC 2.5.1.21
9. NADPH + O2 + H+ + Supraene => H2O + NADP + Squalene 2,3-oxide
  squalene,NADPH:oxygen oxidoreductase (2,3-epoxidizing), rxn02063; EC 1.14.13.132, 1.14.99.7
10. Squalene 2,3-oxide => Lanosterol
  (S)-2,3-Epoxysqualene mutase (cyclizing, lanosterol-forming), rxn02290; EC 5.4.99.7
11. 3 NADPH + 3 O2 + 2 H+ + Lanosterol => 4 H2O + 3 NADP + Formate + 4,4-Dimethyl-5alpha-cholesta-8,14,24-trien-3beta-ol
  Lanosterol,NADPH:oxygen oxidoreductase (14-methyl cleaving), rxn03912; EC 1.14.13.70
12. NADP + 14-Demethyllanosterol <=> NADPH + H+ + 4,4-Dimethyl-5alpha-cholesta-8,14,24-trien-3beta-ol
  4,4-dimethyl-5a-cholesta-8,24-dien-3b-ol:NADP+ D14-oxidoreductase, rxn03911; EC 1.3.1.70
13. S-Adenosyl-homocysteine + H+ + Fecosterol => S-Adenosyl-L-methionine + Zymosterol
  S-Adenosyl-L-methionine:zymosterol C-methyltransferase, rxn03063; EC 2.1.1.41
14. NADPH + H+ + 5alpha-cholesta-8,24-dien-3-one <=> NADP + Zymosterol
  RXN66-319.c, rxn26965; EC 1.1.1.270
15. Fecosterol <=> Episterol
  R07497, rxn07328; dG'0 1.6 +/- 2.1 kcal/mol (dGPredictor)
16. NADPH + O2 + H+ + Episterol => 2 H2O + NADP + 5,7,24(28)-Ergostatrienol
  RXN3O-218.c, rxn12918
17. NADPH + O2 + H+ + 5,7,24(28)-Ergostatrienol => 2 H2O + NADP + 5,7,22,24(28)-Ergostatetraenol
  RXN3O-227.c, rxn12919
18. NADPH + H+ + 5,7,22,24(28)-Ergostatetraenol => NADP + Ergosterol
  ergosterol:NADP+ Delta24(24(1))-oxidoreductase, rxn03913; EC 1.3.1.71; dG'0 -15.4 +/- 0.4 kcal/mol (eQuilibrator)
19. O2 + H+ + 14-Demethyllanosterol + NADH-P-OR-NOP <=> H2O + 4alpha-hydroxymethyl-4beta-methyl-5alpha-cholesta-8,24-dien-3beta-ol + NAD-P-OR-NOP
  RXN66-310.c, rxn26899; EC 1.14.13.72
20. O2 + H+ + 4alpha-hydroxymethyl-4beta-methyl-5alpha-cholesta-8,24-dien-3beta-ol + NADH-P-OR-NOP <=> 2 H2O + 4alpha-formyl-4beta-methyl-5alpha-cholesta-8,24-dien-3beta-ol + NAD-P-OR-NOP
  RXN66-311.c, rxn26908; EC 1.14.13.72
21. O2 + 4alpha-formyl-4beta-methyl-5alpha-cholesta-8,24-dien-3beta-ol + NADH-P-OR-NOP <=> H2O + 4alpha-Methylzymosterol-4-carboxylate + NAD-P-OR-NOP
  RXN66-312.c, rxn26917; EC 1.14.13.72
22. NADP + 4alpha-Methylzymosterol-4-carboxylate <=> NADPH + CO2 + 3-Keto-4-methylzymosterol
  R07494, rxn07325; EC 1.1.1.170
23. NADPH + H+ + 3-Keto-4-methylzymosterol <=> NADP + 4-methylzymosterol
  4alpha-methylzymosterol:NADP+ 3-oxidoreductase, rxn14019; EC 1.1.1.270; dG'0 -2.2 +/- 0.4 kcal/mol (eQuilibrator)
24. O2 + H+ + 4-methylzymosterol + NADH-P-OR-NOP <=> H2O + 4alpha-hydroxymethyl-5alpha-cholesta-8,24-dien-3beta-ol + NAD-P-OR-NOP
  RXN66-315.c, rxn26932; EC 1.14.13.72
25. O2 + H+ + 4alpha-hydroxymethyl-5alpha-cholesta-8,24-dien-3beta-ol + NADH-P-OR-NOP <=> 2 H2O + 4alpha-formyl-5alpha-cholesta-8,24-dien-3beta-ol + NAD-P-OR-NOP
  RXN66-316.c, rxn26941; EC 1.14.13.72
26. O2 + 4alpha-formyl-5alpha-cholesta-8,24-dien-3beta-ol + NADH-P-OR-NOP <=> H2O + 4alpha-carboxy-5alpha-cholesta-8,24-dien-3beta-ol + NAD-P-OR-NOP
  RXN66-317.c, rxn26950; EC 1.14.13.72
27. 4alpha-carboxy-5alpha-cholesta-8,24-dien-3beta-ol + NAD-P-OR-NOP <=> CO2 + 5alpha-cholesta-8,24-dien-3-one + NADH-P-OR-NOP
  RXN66-318.c, rxn26959; EC 1.1.1.170
28. NADP + 4alpha-carboxy-5alpha-cholesta-8,24-dien-3beta-ol <=> NADPH + CO2 + 5alpha-cholesta-8,24-dien-3-one
  RXN66-318.c.metaexp.NADP_NADPH, rxn26960; EC 1.1.1.170
29. NAD + 4alpha-carboxy-5alpha-cholesta-8,24-dien-3beta-ol <=> NADH + CO2 + 5alpha-cholesta-8,24-dien-3-one
  RXN66-318.c.metaexp.NAD_NADH, rxn26961; EC 1.1.1.170
30. NADPH + O2 + H+ + 14-Demethyllanosterol => H2O + NADP + 4alpha-hydroxymethyl-4beta-methyl-5alpha-cholesta-8,24-dien-3beta-ol
  RXN66-310.c.metaexp.NADP_NADPH, rxn26900; EC 1.14.13.72
31. NADPH + O2 + H+ + 4alpha-hydroxymethyl-4beta-methyl-5alpha-cholesta-8,24-dien-3beta-ol => 2 H2O + NADP + 4alpha-formyl-4beta-methyl-5alpha-cholesta-8,24-dien-3beta-ol
  RXN66-311.c.metaexp.NADP_NADPH, rxn26909; EC 1.14.13.72
32. NADPH + O2 + 4alpha-formyl-4beta-methyl-5alpha-cholesta-8,24-dien-3beta-ol => H2O + NADP + 4alpha-Methylzymosterol-4-carboxylate
  RXN66-312.c.metaexp.NADP_NADPH, rxn26918; EC 1.14.13.72
33. 4alpha-Methylzymosterol-4-carboxylate + NAD-P-OR-NOP <=> CO2 + 3-Keto-4-methylzymosterol + NADH-P-OR-NOP
  RXN66-313.c, rxn26926; EC 1.1.1.170
34. NAD + 4alpha-Methylzymosterol-4-carboxylate <=> NADH + CO2 + 3-Keto-4-methylzymosterol
  RXN66-313.c.metaexp.NAD_NADH, rxn26927; EC 1.1.1.170
35. NADH + O2 + H+ + 14-Demethyllanosterol => H2O + NAD + 4alpha-hydroxymethyl-4beta-methyl-5alpha-cholesta-8,24-dien-3beta-ol
  RXN66-310.c.metaexp.NAD_NADH, rxn37505; EC 1.14.13.72
36. NADH + O2 + H+ + 4alpha-hydroxymethyl-4beta-methyl-5alpha-cholesta-8,24-dien-3beta-ol => 2 H2O + NAD + 4alpha-formyl-4beta-methyl-5alpha-cholesta-8,24-dien-3beta-ol
  RXN66-311.c.metaexp.NAD_NADH, rxn37510; EC 1.14.13.72
37. NADH + O2 + 4alpha-formyl-4beta-methyl-5alpha-cholesta-8,24-dien-3beta-ol => H2O + NAD + 4alpha-Methylzymosterol-4-carboxylate
  RXN66-312-(NAD), rxn31038; EC 1.14.13.72
38. CoA => 2 Acetyl-CoA
  unnamed reaction, rxn43338
39. 2 Acetyl-CoA <=> CoA + Acetoacetyl-CoA
  Acetyl-CoA:acetyl-CoA C-acetyltransferase, rxn00178; EC 2.3.1.9; dG'0 5.7 +/- 0.6 kcal/mol (openTECR)
40. H2O + Acetyl-CoA + Acetoacetyl-CoA => CoA + H+ + HMG-CoA
  acetyl-CoA:acetoacetyl-CoA C-acetyltransferase (thioester-hydrolysing, carboxymethyl-forming), rxn01454; EC 2.3.3.10, 4.1.3.5; dG'0 -6.2 +/- 0.6 kcal/mol (eQuilibrator)
41. O2 + 2 H+ + 14-Demethyllanosterol + 2 FERROCYTOCHROME-B5 <=> H2O + 4alpha-hydroxymethyl-4beta-methyl-5alpha-cholesta-8,24-dien-3beta-ol + 2 FERRICYTOCHROME-B5
  4,4-dimethylzymosterol 4-hydroxylase, rxn47322
42. O2 + 2 H+ + 4alpha-hydroxymethyl-4beta-methyl-5alpha-cholesta-8,24-dien-3beta-ol + 2 FERROCYTOCHROME-B5 <=> 2 H2O + 4alpha-formyl-4beta-methyl-5alpha-cholesta-8,24-dien-3beta-ol + 2 FERRICYTOCHROME-B5
  4alpha-hydroxymethyl-4beta-methyl-5alpha-cholesta-8,24-dien-3beta-ol dehydrogenase, rxn47706
43. O2 + H+ + 4alpha-formyl-4beta-methyl-5alpha-cholesta-8,24-dien-3beta-ol + 2 FERROCYTOCHROME-B5 <=> H2O + 4alpha-Methylzymosterol-4-carboxylate + 2 FERRICYTOCHROME-B5
  4alpha-formyl-4beta-methyl-5alpha-cholesta-8,24-dien-3beta-ol 4-hydroxylase, rxn43309
44. H+ + 2 Farnesyldiphosphate + NADH-P-OR-NOP <=> 2 PPi + Supraene + NAD-P-OR-NOP
  squalene synthase, rxn23431; EC 2.5.1.21
45. O2 + Supraene + Reduced flavin <=> H2O + Flavin
  unnamed reaction, rxn48558; EC 1.14.14.17
46. NADPH + O2 + H+ + 4-methylzymosterol => H2O + NADP + 4alpha-hydroxymethyl-5alpha-cholesta-8,24-dien-3beta-ol
  RXN66-315.c.metaexp.NADP_NADPH, rxn26933; EC 1.14.13.72
47. NADPH + O2 + H+ + 4alpha-hydroxymethyl-5alpha-cholesta-8,24-dien-3beta-ol => 2 H2O + NADP + 4alpha-formyl-5alpha-cholesta-8,24-dien-3beta-ol
  RXN66-316.c.metaexp.NADP_NADPH, rxn26942; EC 1.14.13.72
48. NADPH + O2 + 4alpha-formyl-5alpha-cholesta-8,24-dien-3beta-ol => H2O + NADP + 4alpha-carboxy-5alpha-cholesta-8,24-dien-3beta-ol
  RXN66-317.c.metaexp.NADP_NADPH, rxn26951; EC 1.14.13.72
49. NADH + O2 + 4alpha-formyl-5alpha-cholesta-8,24-dien-3beta-ol => H2O + NAD + 4alpha-carboxy-5alpha-cholesta-8,24-dien-3beta-ol
  RXN66-317-(NAD), rxn31044; EC 1.14.13.72
50. NADH + H+ + 2 Farnesyldiphosphate => NAD + 2 PPi + Supraene
  squalene synthase, rxn37182; EC 2.5.1.21
51. NADH + O2 + H+ + 4-methylzymosterol => H2O + NAD + 4alpha-hydroxymethyl-5alpha-cholesta-8,24-dien-3beta-ol
  RXN66-315.c.metaexp.NAD_NADH, rxn37522; EC 1.14.13.72
52. NADH + O2 + H+ + 4alpha-hydroxymethyl-5alpha-cholesta-8,24-dien-3beta-ol => 2 H2O + NAD + 4alpha-formyl-5alpha-cholesta-8,24-dien-3beta-ol
  RXN66-316.c.metaexp.NAD_NADH, rxn37527; EC 1.14.13.72
53. O2 + H+ + 4alpha-formyl-5alpha-cholesta-8,24-dien-3beta-ol + 2 FERROCYTOCHROME-B5 <=> H2O + 4alpha-carboxy-5alpha-cholesta-8,24-dien-3beta-ol + 2 FERRICYTOCHROME-B5
  4alpha-formyl-5alpha-cholesta-8,24-dien-3beta-ol 4-hydroxylase, rxn44338
54. O2 + 5-Dehydroepisterol + Reduced flavin <=> 2 H2O + H+ + 5,7,22,24(28)-Ergostatetraenol + Flavin
  unnamed reaction, rxn43828
55. O2 + 2 H+ + Episterol + 2 FERROCYTOCHROME-B5 <=> 2 H2O + 5-Dehydroepisterol + 2 FERRICYTOCHROME-B5
  unnamed reaction, rxn44536
56. O2 + 2 H+ + 4alpha-hydroxymethyl-5alpha-cholesta-8,24-dien-3beta-ol + 2 FERROCYTOCHROME-B5 <=> 2 H2O + 4alpha-formyl-5alpha-cholesta-8,24-dien-3beta-ol + 2 FERRICYTOCHROME-B5
  4alpha-hydroxymethyl-5alpha-cholesta-8,24-dien-3beta-ol dehydrogenase, rxn44733
57. O2 + 2 H+ + 4-methylzymosterol + 2 FERROCYTOCHROME-B5 <=> H2O + 4alpha-hydroxymethyl-5alpha-cholesta-8,24-dien-3beta-ol + 2 FERRICYTOCHROME-B5
  4alpha-methyl-zymosterol 4-hydroxylase, rxn47112
58. 3 O2 + Lanosterol + 3 Reduced flavin <=> 4 H2O + Formate + 4 H+ + 4,4-Dimethyl-5alpha-cholesta-8,14,24-trien-3beta-ol + 3 Flavin
  unnamed reaction, rxn48432

These steps belong to the MetaCyc pathway superpathway of ergosterol biosynthesis I.
Classes: Ergosterol Biosynthesis; Sterol Biosynthesis; Fatty Acid and Lipid Biosynthesis
Contains: epoxysqualene biosynthesis; ergosterol biosynthesis I; geranyl diphosphate biosynthesis; lanosterol biosynthesis; mevalonate pathway I; trans, trans-farnesyl diphosphate biosynthesis; zymosterol biosynthesis